3-Benzylmalic acid (cpd31258) in ModelSEED biochemistry

formula C11H10O5, charge -2, mass 224.0685; SMILES O=C([O-])C(O)C(Cc1ccccc1)C(=O)[O-]; InChIKey SDRCJDXJFGYTRZ-UHFFFAOYSA-L

Synonyms: 2-benzyl-3-hydroxybutanedioate; 3-Benzylmalate; 3-benzylmalate

KEGG C20654; MetaCyc CPD-15324

Formed in:
- 2-Benzylmalic acid <=> 3-Benzylmalic acid (rxn40285)
- 2-benzyl-2-hydroxybutanedioate <=> 3-Benzylmalic acid (rxn48489)
Consumed in:
- NAD + 3-Benzylmalic acid <=> NADH + CO2 + 2-Oxo-4-phenylbutyric acid (rxn40286)
- NAD + 3-Benzylmalic acid <=> NADH + H+ + 2-benzyl-3-oxobutanedioate (rxn46258)